Organism: Hepatitis B virus alpha1
EC: 2.7.7.7; 2.7.7.49; 3.1.26.4

## Reactions catalysed
Adenosine triphosphate => Adenosine monophosphate + Pyrophosphate

Enzyme or complex: Hepatitis B DNA Polymerase (P, UniProt P24024)